MNXR162874: Triacylglycerol acylhydrolase (16:0/20:5(5Z,8Z,11Z,14Z,17Z)/20:5(5Z,8Z,11Z,14Z,17Z))

Reaction: 1,2-Diacyl-sn-glycerol(16:0/20:5(5Z,8Z,11Z,14Z,17Z)) (MNXM1091517) + (5Z,8Z,11Z,14Z,17Z)-eicosapentaenoate (MNXM727959) = Triacylglycerol (16:0/20:5(5Z,8Z,11Z,14Z,17Z)/20:5(5Z,8Z,11Z,14Z,17Z)) (MNXM1094184) + H2O (WATER)
Not balanced or not checked.
Compounds:
- 1,2-Diacyl-sn-glycerol(16:0/20:5(5Z,8Z,11Z,14Z,17Z)) (MNXM1091517; biggM:12dgr160205n3)
- (5Z,8Z,11Z,14Z,17Z)-eicosapentaenoate (MNXM727959; chebi:58562), C20H29O2, charge -1, SMILES CC/C=C\C/C=C\C/C=C\C/C=C\C/C=C\CCCC(=O)[O-]
- Triacylglycerol (16:0/20:5(5Z,8Z,11Z,14Z,17Z)/20:5(5Z,8Z,11Z,14Z,17Z)) (MNXM1094184; biggM:tag160205n3205n3)
- H2O (WATER; mnx:WATER), H2O, charge 0, SMILES [H]O[H]

The same reaction in each source database:
- BiGG TAGAH_PALM_EPA_EPA_c (Triacylglycerol acylhydrolase (16:0/20:5(5Z,8Z,11Z,14Z,17Z)/20:5(5Z,8Z,11Z,14Z,17Z))): H+ + Timnodonic acid C20:5, n-3 + 1,2-Diacyl-sn-glycerol(16:0/20:5(5Z,8Z,11Z,14Z,17Z)) = H2O H2O + Triacylglycerol (16:0/20:5(5Z,8Z,11Z,14Z,17Z)/20:5(5Z,8Z,11Z,14Z,17Z))
